Olfr1010 (MGI:MGI:3030844)
Organism: Mus musculus
Type: Gene Ontology causal activity model

Annotated activities:
- Or9g10 acts causally upstream of or within G protein-coupled receptor signaling pathway [sequence alignment: PMID 14611657]
- Or9g10 acts causally upstream of or within sensory perception of smell [sequence alignment: PMID 14611657]
- Or9g10 has olfactory receptor activity [sequence alignment: PMID 14611657]
Other statements:
- Or9g10 (located in membrane) [sequence alignment: PMID 14611657]